Relations of Homo sapiens LCDR in Comparative Toxicogenomics Database, through Pathway Commons

LCDR is affected by 17beta-estradiol [PMID 31614463]; bisphenol A [PMID 31715268].